A biochemical reaction

Equation
Acyl-CoA + Cholesterol <=> CoA + Cholesterol ester

Compounds
CoA (C00010, C21H36N7O16P3S)
Acyl-CoA (C00040, C22H35N7O17P3SR)
Cholesterol (C00187, C27H46O)
Cholesterol ester (C02530, C28H45O2R)

Substrate-product pairs
CoA / Acyl-CoA (RC00004)
Cholesterol / Cholesterol ester (RC00055)

Pathways
Steroid biosynthesis (map00100)

Name of this reaction: acyl-CoA:cholesterol O-acyltransferase
KEGG reaction R01461

Enzymes
sterol O-acyltransferase (EC 2.3.1.26)

Orthologs
sterol O-acyltransferase (SOAT, K00637): human SOAT1, SOAT2; budding yeast ARE1, ARE2

Cross-references
RHEA: 17732
